PIEZO2 (Homo sapiens): relations recorded in Comparative Toxicogenomics Database
Pathway Commons computed the links between genes from records about chemicals. Many just mean that two genes share a chemical or a treatment in the cited papers.

PIEZO2 has its expression controlled by INS [PMID 28628672]; NOG [PMID 27188386].
PIEZO2 is affected by 17beta-estradiol [PMID 20660070]; 2,3,7,8-tetrachlorodibenzodioxine [PMID 20106945, 21632981, 33387578]; 3-isobutyl-1-methyl-7H-xanthine [PMID 28628672]; 4,4'-sulfonyldiphenol [PMID 31601247]; Aflatoxin B2 alpha [PMID 30157460]; BKM120 [PMID 36139627]; CGP 52608 [PMID 28238834]; FR900359 [PMID 37730182]; N-Nitrosopyrrolidine [PMID 32234424]; aflatoxin B1 [PMID 20106945, 22100608, 27153756, 30157460]; all-trans-retinoic acid [PMID 21934132]; benzo[a]pyrene [PMID 20106945, 21569818, 21632981, 21839799, 22316170, 22610609 and 2 more]; benzo[e]pyrene [PMID 30157460]; bis(2-ethylhexyl) phthalate [PMID 31163220]; bisphenol A [PMID 28628672, 31601247]; carbamazepine [PMID 25979313]; copper(II) sulfate [PMID 19549813]; cyclosporin A [PMID 20106945, 25562108, 27989131]; dexamethasone [PMID 28628672]; diallyl trisulfide [PMID 34995734]; dorsomorphin [PMID 27188386]; doxorubicin [PMID 29803840]; ethyl methanesulfonate [PMID 23649840]; formaldehyde [PMID 23649840]; fulvestrant [PMID 31601247].
PIEZO2 is affected by indometacin [PMID 28628672]; methapyrilene [PMID 30157460]; methyl methanesulfonate [PMID 23649840]; nickel atom [PMID 24768652]; nickel sulfate [PMID 22714537]; panobinostat [PMID 27188386]; paracetamol [PMID 26690555, 29067470, 33387578]; perfluorononanoic acid [PMID 32588087]; phenylmercury acetate [PMID 26272509, 27188386]; progesterone [PMID 20660070]; propanal [PMID 26079696]; quercetin [PMID 21632981]; silicon dioxide [PMID 25895662]; sodium arsenite [PMID 22714537, 34032870]; sotorasib [PMID 36139627]; trametinib [PMID 36139627]; trichostatin A [PMID 24935251]; valproic acid [PMID 23179753, 24383497, 24935251, 25979313, 26272509, 27188386 and 2 more].
PIEZO2 is in a complex with RORA.